Reaction: H2O + 4-Methylumbelliferyl-beta-D-galactoside <-> beta-D-Galactose + 4-Methylumbelliferone (SABIO-RK)

Homo sapiens: beta-glucosidase (EC 3.2.1.21).
  - 4-Methylumbelliferyl-beta-D-galactoside + H2O => beta-D-Galactose + 4-Methylumbelliferone; rate law Michaelis-Menten; recombinant; pH 6, 37 °C; concentration(unknown compound) 0.005 mg/ml, kcat 1.573 ± 0.07633 s^-1, kcat/Km(4-Methylumbelliferyl-beta-D-galactoside) 1.1e+04 ± 1000 M^-1 s^-1, Km(4-Methylumbelliferyl-beta-D-galactoside) 0.0001445 ± 9.31e-06 M
Homo sapiens: beta-glucosidase (EC 3.2.1.21), GBA3 (Q9H227). Source: Cloning and characterization of human liver cytosolic β-glycosidase (PMID 11389701).
  - H2O + 4-Methylumbelliferyl-beta-D-galactoside => beta-D-Galactose + 4-Methylumbelliferone; tissue liver; rate law Michaelis-Menten; recombinant; pH 5.5, 37 °C; Km(4-Methylumbelliferyl-beta-D-galactoside) 5e-05 M, concentration(4-Methylumbelliferyl-beta-D-galactoside) 0 to 0.001 M
Homo sapiens: beta-glucosidase (EC 3.2.1.21), GBA3 (Q9H227). Source: Purification and characterization of a cytosolic broad specificity beta-glucosidase from human liver (PMID 6796580).
  - 4-Methylumbelliferyl-beta-D-galactoside + H2O => beta-D-Galactose + 4-Methylumbelliferone; tissue liver; rate law Michaelis-Menten; pH 5.5, 37 °C; concentration(4-Methylumbelliferyl-beta-D-galactoside) 0 to 0.0012 M, Km(4-Methylumbelliferyl-beta-D-galactoside) 0.00014 M, Vmax 0.0001089 mol s^-1 g^-1
Homo sapiens: beta-galactosidase (EC 3.2.1.23).
  - 4-Methylumbelliferyl-beta-D-galactoside + H2O => 4-Methylumbelliferone + beta-D-Galactose; rate law Michaelis-Menten; pH 4.35, 37 °C; concentration(4-Methylumbelliferyl-beta-D-galactoside) 1e-05 to 0.00083 M, Km(4-Methylumbelliferyl-beta-D-galactoside) 0.00025 M
Homo sapiens: beta-galactosidase (EC 3.2.1.23). Source: Urinary lysosomal hydrolases in mucolipidosis II and mucolipidosis III (PMID 35150).
  - 4-Methylumbelliferyl-beta-D-galactoside + H2O => beta-D-Galactose + 4-Methylumbelliferone; tissue urine; pH 4, 37 °C; concentration(4-Methylumbelliferyl-beta-D-galactoside) 1.5e-05 to 0.000625 M, Km(4-Methylumbelliferyl-beta-D-galactoside) 0.00022 M
Homo sapiens: beta-galactosidase (EC 3.2.1.23), GLB1 (P16278). Source: Ganglioside GM1 beta-galactosidase: studies in human liver and brain (PMID 4784465).
  - 4-Methylumbelliferyl-beta-D-galactoside + H2O => beta-D-Galactose + 4-Methylumbelliferone; tissue liver; rate law Michaelis-Menten; pH 4.35, 37 °C; concentration(4-Methylumbelliferyl-beta-D-galactoside) 1e-05 to 0.00083 M, Km(4-Methylumbelliferyl-beta-D-galactoside) 0.00025 M
  - 4-Methylumbelliferyl-beta-D-galactoside + H2O => beta-D-Galactose + 4-Methylumbelliferone; tissue liver; rate law Michaelis-Menten; pH 4.35, 37 °C; Km(4-Methylumbelliferyl-beta-D-galactoside) 0.00025 M, concentration(4-Methylumbelliferyl-beta-D-galactoside) 1e-05 to 0.00083 M
  - H2O + 4-Methylumbelliferyl-beta-D-galactoside => 4-Methylumbelliferone + beta-D-Galactose; tissue cerebral gray matter; rate law Michaelis-Menten; pH 4.35, 37 °C; Km(4-Methylumbelliferyl-beta-D-galactoside) 0.00035 M, concentration(4-Methylumbelliferyl-beta-D-galactoside) 1e-05 to 0.00083 M
  - 4-Methylumbelliferyl-beta-D-galactoside + H2O => 4-Methylumbelliferone + beta-D-Galactose; tissue cerebral gray matter; rate law Michaelis-Menten; pH 4.35, 37 °C; concentration(4-Methylumbelliferyl-beta-D-galactoside) 1e-05 to 0.00083 M, Km(4-Methylumbelliferyl-beta-D-galactoside) 0.0003 M
  - H2O + 4-Methylumbelliferyl-beta-D-galactoside => 4-Methylumbelliferone + beta-D-Galactose; tissue cerebral gray matter; rate law Michaelis-Menten; pH 4.35, 37 °C; concentration(4-Methylumbelliferyl-beta-D-galactoside) 1e-05 to 0.00083 M, Km(4-Methylumbelliferyl-beta-D-galactoside) 0.00037 M
  - 4-Methylumbelliferyl-beta-D-galactoside + H2O => 4-Methylumbelliferone + beta-D-Galactose; tissue cerebral gray matter; rate law Michaelis-Menten; pH 4.35, 37 °C; Km(4-Methylumbelliferyl-beta-D-galactoside) 0.0003 M, concentration(4-Methylumbelliferyl-beta-D-galactoside) 1e-05 to 0.00083 M
Homo sapiens: beta-galactosidase (EC 3.2.1.23), GLB1 (P16278). Source: Turnover of beta-galactosidase in fibroblasts from patients with genetically different types of beta-galactosidase deficiency (PMID 6800355).
  - 4-Methylumbelliferyl-beta-D-galactoside + H2O => 4-Methylumbelliferone + beta-D-Galactose; tissue fibroblast
  - 4-Methylumbelliferyl-beta-D-galactoside + H2O => beta-D-Galactose + 4-Methylumbelliferone; tissue fibroblast
  - H2O + 4-Methylumbelliferyl-beta-D-galactoside => beta-D-Galactose + 4-Methylumbelliferone; tissue fibroblast
  - H2O + 4-Methylumbelliferyl-beta-D-galactoside => 4-Methylumbelliferone + beta-D-Galactose; tissue fibroblast
Homo sapiens: beta-galactosidase (EC 3.2.1.23), GLB1 (P16278). Source: Km defect in neuraminidase of dysmorphic type sialidosis with and without beta-galactosidase deficiency (PMID 6811161).
  - 4-Methylumbelliferyl-beta-D-galactoside + H2O => 4-Methylumbelliferone + beta-D-Galactose; tissue skin fibroblast; rate law Michaelis-Menten; 37 °C; Km(4-Methylumbelliferyl-beta-D-galactoside) 0.000301 M, specific enz. activity 1.694e-08 mol s^-1 g^-1
  - 4-Methylumbelliferyl-beta-D-galactoside + H2O => 4-Methylumbelliferone + beta-D-Galactose; tissue skin fibroblast
  - H2O + 4-Methylumbelliferyl-beta-D-galactoside => beta-D-Galactose + 4-Methylumbelliferone; tissue skin fibroblast; rate law Michaelis-Menten; 37 °C; specific enz. activity 1.356e-07 mol s^-1 g^-1, Km(4-Methylumbelliferyl-beta-D-galactoside) 0.000247 M
  - H2O + 4-Methylumbelliferyl-beta-D-galactoside => 4-Methylumbelliferone + beta-D-Galactose; tissue skin fibroblast; rate law Michaelis-Menten; 37 °C; Km(4-Methylumbelliferyl-beta-D-galactoside) 0.000296 M, specific enz. activity 2.192e-08 mol s^-1 g^-1
  - H2O + 4-Methylumbelliferyl-beta-D-galactoside => beta-D-Galactose + 4-Methylumbelliferone; tissue skin fibroblast; rate law Michaelis-Menten; 37 °C; Km(4-Methylumbelliferyl-beta-D-galactoside) 0.000225 M, specific enz. activity 1.711e-08 mol s^-1 g^-1
  - 4-Methylumbelliferyl-beta-D-galactoside + H2O => beta-D-Galactose + 4-Methylumbelliferone; tissue skin fibroblast; rate law Michaelis-Menten; 37 °C; Km(4-Methylumbelliferyl-beta-D-galactoside) 0.000232 M, specific enz. activity 2.592e-07 mol s^-1 g^-1
  - H2O + 4-Methylumbelliferyl-beta-D-galactoside => 4-Methylumbelliferone + beta-D-Galactose; tissue skin fibroblast; rate law Michaelis-Menten; 37 °C; Km(4-Methylumbelliferyl-beta-D-galactoside) 0.000278 M, specific enz. activity 1.886e-07 mol s^-1 g^-1
  - H2O + 4-Methylumbelliferyl-beta-D-galactoside => 4-Methylumbelliferone + beta-D-Galactose; tissue skin fibroblast; rate law Michaelis-Menten; 37 °C; Km(4-Methylumbelliferyl-beta-D-galactoside) 0.000269 M, specific enz. activity 1.322e-08 mol s^-1 g^-1
  - H2O + 4-Methylumbelliferyl-beta-D-galactoside => 4-Methylumbelliferone + beta-D-Galactose; tissue skin fibroblast; rate law Michaelis-Menten; 37 °C; specific enz. activity 1.081e-08 mol s^-1 g^-1, Km(4-Methylumbelliferyl-beta-D-galactoside) 0.000268 M
  - H2O + 4-Methylumbelliferyl-beta-D-galactoside => beta-D-Galactose + 4-Methylumbelliferone; tissue skin fibroblast; rate law Michaelis-Menten; 37 °C; specific enz. activity 6.556e-09 mol s^-1 g^-1, Km(4-Methylumbelliferyl-beta-D-galactoside) 0.000225 M
  - H2O + 4-Methylumbelliferyl-beta-D-galactoside => 4-Methylumbelliferone + beta-D-Galactose; tissue skin fibroblast; rate law Michaelis-Menten; 37 °C; specific enz. activity 2.253e-08 mol s^-1 g^-1, Km(4-Methylumbelliferyl-beta-D-galactoside) 0.00023 M
  - H2O + 4-Methylumbelliferyl-beta-D-galactoside => beta-D-Galactose + 4-Methylumbelliferone; tissue skin fibroblast; rate law Michaelis-Menten; 37 °C; Km(4-Methylumbelliferyl-beta-D-galactoside) 0.000229 M, specific enz. activity 1.747e-07 mol s^-1 g^-1
  - 4-Methylumbelliferyl-beta-D-galactoside + H2O => 4-Methylumbelliferone + beta-D-Galactose; tissue skin fibroblast; rate law Michaelis-Menten; 37 °C; Km(4-Methylumbelliferyl-beta-D-galactoside) 0.000255 M, specific enz. activity 2.683e-07 mol s^-1 g^-1
  - 4-Methylumbelliferyl-beta-D-galactoside + H2O => beta-D-Galactose + 4-Methylumbelliferone; tissue skin fibroblast; rate law Michaelis-Menten; 37 °C; Km(4-Methylumbelliferyl-beta-D-galactoside) 0.000247 M, specific enz. activity 1.347e-07 mol s^-1 g^-1
  - 4-Methylumbelliferyl-beta-D-galactoside + H2O => 4-Methylumbelliferone + beta-D-Galactose; tissue skin fibroblast; rate law Michaelis-Menten; 37 °C; Km(4-Methylumbelliferyl-beta-D-galactoside) 0.000245 M, specific enz. activity 5.056e-09 mol s^-1 g^-1
  - 4-Methylumbelliferyl-beta-D-galactoside + H2O => 4-Methylumbelliferone + beta-D-Galactose; tissue skin fibroblast; rate law Michaelis-Menten; 37 °C; Km(4-Methylumbelliferyl-beta-D-galactoside) 0.000253 ± 2.1e-05 M, specific enz. activity 1.833e-07 ± 5.306e-08 mol s^-1 g^-1
Homo sapiens: beta-galactosidase (EC 3.2.1.23), GLB1 (P16278). Source: Characterization of beta-D-galactosidase isolated from I-cell disease liver (PMID 812360).
  - H2O + 4-Methylumbelliferyl-beta-D-galactoside => beta-D-Galactose + 4-Methylumbelliferone; tissue liver
  - 4-Methylumbelliferyl-beta-D-galactoside + H2O => 4-Methylumbelliferone + beta-D-Galactose; tissue liver; rate law Michaelis-Menten; pH 4.35, 37 °C; concentration(4-Methylumbelliferyl-beta-D-galactoside) 0.0005 M, Vmax 8.422e-06 ± 3.8e-07 mol s^-1 g^-1, Km(4-Methylumbelliferyl-beta-D-galactoside) 0.000331 ± 3.1e-05 M
  - H2O + 4-Methylumbelliferyl-beta-D-galactoside => beta-D-Galactose + 4-Methylumbelliferone; tissue liver; rate law Michaelis-Menten; pH 4.35, 37 °C; Vmax 3.038e-07 ± 1.683e-08 mol s^-1 g^-1, concentration(4-Methylumbelliferyl-beta-D-galactoside) 0.0005 M, Km(4-Methylumbelliferyl-beta-D-galactoside) 0.000216 ± 0.0003 M
Homo sapiens: glucosylceramidase (EC 3.2.1.45), GBA2 (Q9HCG7). Source: Purification and characterization of a microsomal bile acid beta-glucosidase from human liver (PMID 9111029).
  - H2O + 4-Methylumbelliferyl-beta-D-galactoside => beta-D-Galactose + 4-Methylumbelliferone; tissue liver; rate law Michaelis-Menten; pH 5, 37 °C; kcat 7.167 s^-1, Vmax 7.167e-05 mol s^-1 g^-1, concentration(4-Methylumbelliferyl-beta-D-galactoside) 4e-05 to 0.0004 M
Raphanus sativus: beta-galactosidase (EC 3.2.1.23).
  - H2O + 4-Methylumbelliferyl-beta-D-galactoside => 4-Methylumbelliferone + beta-D-Galactose; rate law Michaelis-Menten; pH 4, 37 °C; Km(4-Methylumbelliferyl-beta-D-galactoside) 0.00127 M, Vmax 8.1e-05 mol s^-1 g^-1, concentration(4-Methylumbelliferyl-beta-D-galactoside) 0 to 0.0025 M